SNU71 (SGD:S000003245)
Organism: Saccharomyces cerevisiae S288C
Type: Gene Ontology causal activity model

Annotated activities:
- SNU71 has RNA binding [direct assay: PMID 9630245]
- SNU71 acts in mRNA splicing, via spliceosome [direct assay: PMID 9630245]
Other statements:
- SNU71 (part of U1 snRNP) [direct assay: PMID 9630245]
- SNU71 (part of U2-type prespliceosome) [direct assay: PMID 16618970]